Comprehensive network analysis of different subtypes of molecular disorders in lung cancer
Comprehensive network analysis of different subtypes of molecular disorders in lung cancer. Fengxia Zhang, et al. Am J Transl Res. 2021;13(8):9248-9259. PMC8430083, F5

Regulation of the core regulatory factor regulatory module genes involved in signal transduction. A. Core ncRNA-Gene-pathway network diagram. The red hexagon repersents the core ncRNA, the light red diamond means the signal transduction, and the rest are the genes within the module. B. Core TF-Gene-pathway network diagram. The red arrow represents the core TF, the light blue diamond represents the signal pathway, and the rest represents the genes within the module.

Automatic matches of the figure's words to Homo sapiens gene names (unchecked): ITGAV, COMP, RECK, COL1A1, TNC, SOCS3, ACE, AGER, SKP2, E2F1, BTK, MPO, CCL2
